MNXR203207: reaction in the MetaNetX namespace

Reaction: S-adenosyl-L-homocysteine + H(+) + veratrole = S-adenosyl-L-methionine + guaiacol
Mass and charge balanced.

The same reaction in each source database:
- Rhea 80587: guaiacol + S-adenosyl-L-methionine = veratrole + S-adenosyl-L-homocysteine + H(+)
